Reaction: Tabersonine <-> Lochnerinine (SABIO-RK)
Pathways: Biosynthesis of secondary metabolites; Indole alkaloid biosynthesis
KEGG Reaction: R05886